Regulon: PdhR regulon
Species: Moritella sp. PE36
Database: RegPrecise 3
Biological process: Pyruvate metabolism
Effector: Pyruvate
Regulator family: GntR/Others
Regulator locus tag: PE36_00409
Regulog: PdhR - Psychromonadaceae/Aeromonadales
Regulator type: Transcription factor
Regulation mode: repressor
Size: 3 genes in 1 operons
Method: comparative genomics reconstruction; positions are relative to the first gene's start codon

Regulated operons:
Operon pdhR-aceE-aceF
  Site: AGTGGTAAGACCAAT at -210 (score 5.8)
  pdhR (PE36_00409): Transcriptional repressor for pyruvate dehydrogenase complex
  aceE (PE36_00414): Pyruvate dehydrogenase E1 component (EC 1.2.4.1)
  aceF (PE36_00419): Dihydrolipoamide acetyltransferase component of pyruvate dehydrogenase complex (EC 2.3.1.12)
